Organism: Homo sapiens
Source: CORUM
Purification: affinity chromatography technology
Reference: PMID 10623819

Subunits (3):
- ITGA4 (integrin subunit alpha 4): Integrin alpha-4
- ITGB1 (integrin subunit beta 1): Integrin beta-1
- VCAM1 (vascular cell adhesion molecule 1): Vascular cell adhesion protein 1

Complex: ITGA4-ITGB1-VCAM1 complex
Synonyms: integrin complex
Functions: cell adhesion
Drugs: Natalizumab is a humanized monoclonal IgG4 antibody that selectively binds the alpha4 integrin subunit, blocking both alpha4beta7:MAdCAM-1 as well as alpha4beta1:VCAM-1 interactions (PMID: 29767705).
